N-acetylglucosaminide alpha-(2,6)-sialyltransferase
EC 2.4.3.10
Class: Transferases > Glycosyltransferases > Sialyltransferases
Systematic name: CMP-N-acetylneuraminate:N-acetyl-alpha-neuraminyl-(2->3)-beta-D-galactosyl-(1->3)-N-acetyl-beta-D-glucosaminide N-acetyl-beta-D-glucosamine-6-alpha-N-acetylneuraminyltransferase (configuration-inverting)
Also called: alpha-N-acetylneuraminyl-2,3-beta-galactosyl-1,3-N-acetylglucosaminide 6-alpha-sialyltransferase; N-acetylglucosaminide (alpha 2->6)-sialyltransferase; ST6GlcNAc

## Reaction
- CMP-N-acetyl-beta-neuraminate + N-acetyl-alpha-neuraminyl-(2->3)-beta-D-galactosyl-(1->3)-N-acetyl-beta-D-glucosaminyl-R = CMP + N-acetyl-alpha-neuraminyl-(2->3)-beta-D-galactosyl-(1->3)-[N-acetyl-alpha-neuraminyl-(2->6)]-N-acetyl-beta-D-glucosaminyl-R

## Reactions in KEGG
- CMP-N-acetylneuraminate + N-Acetyl-alpha-neuraminyl-(2->3)-beta-D-galactosyl-(1->3)-N-acetyl-beta-D-glucosaminyl-R <=> CMP + N-Acetyl-alpha-neuraminyl-(2->3)-beta-D-galactosyl-(1->3)-[N-acetyl-alpha-neuraminyl-(2->6)]-N-acetyl-beta-D-glucosaminyl-R (R12636)

## Substrates
- CMP-N-acetyl-beta-neuraminate; N-acetyl-alpha-neuraminyl-(2->3)-beta-D-galactosyl-(1->3)-N-acetyl-beta-D-glucosaminyl-R

## Products
- CMP; N-acetyl-alpha-neuraminyl-(2->3)-beta-D-galactosyl-(1->3)-[N-acetyl-alpha-neuraminyl-(2->6)]-N-acetyl-beta-D-glucosaminyl-R

## Comment
- Attaches N-acetylneuraminic acid in alpha-2,6-linkage to N-acetyl-beta-D-glucosamine. The enzyme from rat liver also acts on beta-D-galactosyl-(1->3)-N-acetyl-beta-D-glucosaminyl residues, but more slowly.

## History
- EC 2.4.3.10 created 2020 as EC 2.4.99.22, transferred 2022 to EC 2.4.3.10

## References
- Paulson JC et al. Biosynthesis of a disialylated sequence in N-linked oligosaccharides: identification of an N-acetylglucosaminide (alpha 2----6)-sialyltransferase in Golgi apparatus from rat liver. Eur J Biochem 140:523-30 (1984) PMID:6547092
